# prostaglandin-H2 D-isomerase / glutathione transferase
KEGG ortholog K04097
Symbol: HPGDS
EC: 5.3.99.2, 2.5.1.18

Reactions catalysed
  Prostaglandin H2 <=> Prostaglandin D2 (R02266)
  RX + Glutathione <=> Halide + R-S-Glutathione (R03522)
  (1R,2S)-Naphthalene 1,2-oxide + Glutathione <=> (1R)-Hydroxy-(2R)-glutathionyl-1,2-dihydronaphthalene (R07002)
  (1S,2R)-Naphthalene 1,2-oxide + Glutathione <=> (1R)-Glutathionyl-(2R)-hydroxy-1,2-dihydronaphthalene (R07003)
  (1S,2R)-Naphthalene 1,2-oxide + Glutathione <=> (1S)-Hydroxy-(2S)-glutathionyl-1,2-dihydronaphthalene (R07004)
  1-Nitronaphthalene-7,8-oxide + Glutathione <=> 1-Nitro-7-hydroxy-8-glutathionyl-7,8-dihydronaphthalene (R07023)
  1-Nitronaphthalene-7,8-oxide + Glutathione <=> 1-Nitro-7-glutathionyl-8-hydroxy-7,8-dihydronaphthalene (R07024)
  1-Nitronaphthalene-5,6-oxide + Glutathione <=> 1-Nitro-5-hydroxy-6-glutathionyl-5,6-dihydronaphthalene (R07025)
  1-Nitronaphthalene-5,6-oxide + Glutathione <=> 1-Nitro-5-glutathionyl-6-hydroxy-5,6-dihydronaphthalene (R07026)
  Bromobenzene-3,4-oxide + Glutathione <=> 3,4-Dihydro-3-hydroxy-4-S-glutathionyl bromobenzene (R07069)
  Bromobenzene-2,3-oxide + Glutathione <=> 2,3-Dihydro-2-S-glutathionyl-3-hydroxy bromobenzene (R07070)
  Benzo[a]pyrene-4,5-oxide + Glutathione <=> 4,5-Dihydro-4-hydroxy-5-S-glutathionyl-benzo[a]pyrene (R07083)
  Benzo[a]pyrene-7,8-dihydrodiol + Glutathione <=> 7,8-Dihydro-7-hydroxy-8-S-glutathionyl-benzo[a]pyrene + H2O (R07084)
  2,2-Dichloroacetaldehyde + Glutathione <=> S-(2,2-Dichloro-1-hydroxy)ethyl glutathione (R07091)
  1,1-Dichloroethylene epoxide + Glutathione <=> 2-(S-Glutathionyl)acetyl chloride + Hydrochloric acid (R07092)
  Chloroacetyl chloride + Glutathione <=> S-(2-Chloroacetyl)glutathione + Hydrochloric acid (R07093)
  2-(S-Glutathionyl)acetyl chloride + Glutathione <=> 2-(S-Glutathionyl)acetyl glutathione + Hydrochloric acid (R07094)
  Trichloroethene + Glutathione <=> S-(1,2-Dichlorovinyl)glutathione + Hydrochloric acid (R07100)
  1,2-Dibromoethane + Glutathione + H+ <=> Glutathione episulfonium ion + 2 Hydrobromic acid (R07113)
  2-Bromoacetaldehyde + Glutathione <=> S-(Formylmethyl)glutathione + Hydrobromic acid (R07116)
  Aldophosphamide + Glutathione <=> 4-Glutathionyl cyclophosphamide + H2O (R08280)
  Aflatoxin B1-exo-8,9-epoxide + Glutathione <=> Aflatoxin B1exo-8,9-epoxide-GSH (R09409)

Pathways
  Glutathione metabolism (map00480)
  Arachidonic acid metabolism (map00590)
  Metabolism of xenobiotics by cytochrome P450 (map00980)
  Drug metabolism - cytochrome P450 (map00982)
  Metabolic pathways (map01100)
  Chemical carcinogenesis - DNA adducts (map05204)

Functional classification
  Enzymes > 2. Transferases > 2.5  Transferring alkyl or aryl groups, other than methyl groups > 2.5.1  Transferring alkyl or aryl groups, other than methyl groups (only sub-subclass identified to date) > 2.5.1.18  glutathione transferase
  Enzymes > 5. Isomerases > 5.3  Intramolecular oxidoreductases > 5.3.99  Other intramolecular oxidoreductases > 5.3.99.2  prostaglandin-D synthase

Genes in model organisms
  Homo sapiens (human): HPGDS
  Mus musculus (house mouse): Hpgds
  Drosophila melanogaster (fruit fly): GstS1
  Caenorhabditis elegans (nematode): gst-33, gst-11, gst-30
  Rattus norvegicus (rat): Hpgds

Cross-references
  GO: 0004667 0004364

References
  Kanaoka Y et al. Structure and chromosomal localization of human and mouse genes for hematopoietic prostaglandin D synthase. Conservation of the ancestral genomic structure of sigma-class glutathione S-transferase. Eur J Biochem 267:3315-22 (2000) doi:10.1046/j.1432-1327.2000.01362.x
  Pinzar E et al. Structural basis of hematopoietic prostaglandin D synthase activity elucidated by site-directed mutagenesis. J Biol Chem 275:31239-44 (2000) doi:10.1074/jbc.M000750200
